MNXR155574: Diacylglycerol Kinase(C18:0,C18:1)

Reaction: Diacylglycerol(plasmodium,C18:0,C18:1) + ATP = Phosphatidic acid(plasmodium,C18:0,C18:1) + ADP
Not balanced or not checked.
Compounds:
- Diacylglycerol(plasmodium,C18:0,C18:1) (MNXM1092770; biggM:dag_pf_18_0_18_1)
- ATP (MNXM3; chebi:30616), C10H12N5O13P3, charge -4, SMILES NC1=NC=NC2=C1N=CN2[C@@H]1O[C@H](COP(=O)([O-])OP(=O)([O-])OP(=O)([O-])[O-])[C@@H](O)[C@H]1O
- Phosphatidic acid(plasmodium,C18:0,C18:1) (MNXM1093601; biggM:pa_pf_18_0_18_1)
- ADP (MNXM40333; chebi:456216), C10H12N5O10P2, charge -3, SMILES NC1=NC=NC2=C1N=CN2[C@@H]1O[C@H](COP(=O)([O-])OP(=O)([O-])[O-])[C@@H](O)[C@H]1O

The same reaction in each source database:
- BiGG DAGK_18_0_18_1 (Diacylglycerol Kinase(C18:0,C18:1)): ADP C10H12N5O10P2 + H+ + Phosphatidic acid(plasmodium,C18:0,C18:1) = ATP C10H12N5O13P3 + Diacylglycerol(plasmodium,C18:0,C18:1)
